# 20S proteasome subunit alpha 1
KEGG ortholog K02730
Symbol: PSMA6
EC: 3.4.25.1

Pathways
Proteasome (map03050)
Alzheimer disease (map05010)
Parkinson disease (map05012)
Amyotrophic lateral sclerosis (map05014)
Huntington disease (map05016)
Spinocerebellar ataxia (map05017)
Prion disease (map05020)
Pathways of neurodegeneration - multiple diseases (map05022)

Diseases
Myocardial infarction (H01730)

Functional classification
KEGG Orthology (KO) > Brite Hierarchies > Protein families: metabolism > Peptidases and inhibitors
KEGG Orthology (KO) > Brite Hierarchies > Protein families: genetic information processing > Proteasome
Enzymes > 3. Hydrolases > 3.4  Acting on peptide bonds (peptidases) > 3.4.25  Threonine endopeptidases > 3.4.25.1  proteasome endopeptidase complex
Peptidases and inhibitors > Threonine peptidases > Family T1: proteasome family
Proteasome > Eukaryotic proteasome > Core particles (20S proteasome) > alpha type subunits

Genes in model organisms
Homo sapiens (human): PSMA6
Mus musculus (house mouse): Psma6
Drosophila melanogaster (fruit fly): Prosalpha1, Prosalpha1R
Caenorhabditis elegans (nematode): pas-1
Saccharomyces cerevisiae (budding yeast): SCL1
Arabidopsis thaliana (thale cress): PAA2, PAA1
Rattus norvegicus (rat): Psma6
Danio rerio (zebrafish): psma6a, psma6b, psma6l
Schizosaccharomyces pombe (fission yeast): scl1
Oryza sativa japonica (Japanese rice): OsJ_09653, 4343891

Cross-references
COG: COG0638

References
Hirano Y et al. Large- and small-scale purification of mammalian 26S proteasomes. Methods Enzymol 399:227-40 (2005) doi:10.1016/S0076-6879(05)99015-0
Huber EM et al. Immuno- and constitutive proteasome crystal structures reveal differences in substrate and inhibitor specificity. Cell 148:727-38 (2012) doi:10.1016/j.cell.2011.12.030
